Pathway figure: Diagnostic Pathway Based on the Binary FrameworkThe figure illustrates the “SPC” (stenosis-PH-comorbidity) strategy, which stratifies diagnosis into 3 domains
Paper: Conceptual Reconsideration of the Classification of Pulmonary Hypertension. Yunshan Cao, et al. JACC Asia. 2026 May;6(5). PMC13153894, F2

Caption: Diagnostic Pathway Based on the Binary FrameworkThe figure illustrates the “SPC” (stenosis-PH-comorbidity) strategy, which stratifies diagnosis into 3 domains. (S) Stenosis assessment: Noninvasive imaging (typically V/Q scan and/or CTPA/V) serves as the filter to screen for PLVS. (P) PH evaluation: RHC defines the definitive hemodynamic status. (C) Comorbidity assessment: Concurrent assessment determines whether comorbidities are contributing to symptoms or limiting therapeutic interventions. aV/Q scanning is well established for CTEPH but may be insensitive to other forms of pulmonary large-vessel stenosis; a negative result should not preclude pulmonary computed tomography angiography when clinical suspicion persists. bIndicated for IPAH, HPAH, or drug-induced PAH according to the current PH guideline. CTPA/V = computed tomography pulmonary angiography/venography; IpcPH = isolated postcapillary pulmonary hypertension; PLVS = pulmonary large-vessel stenosis; PMV = pulmonary microvasculopathy; RHC = right heart catheterization; V/Q = ventilation/perfusion; other abbreviations as in Figure 1
